Complex: SWI/SNF chromatin remodelling complex
Organism: Saccharomyces cerevisiae S288C
Complex Portal accession: CPX-1150
Also called: SWI/SNF ATP-dependent nucleosome-remodeling complex; SWI/SNF ATP-dependent chromatin remodelling complex; SWItch/Sucrose Non-Fermentable complex

An ATP-dependent chromatin remodelling complex which disrupts the nucleosome structure, increases the binding of transcription factors to nucleosomes, mobilizes histone octamers along DNA in cis, transfers histone octamers to different DNA fragments, displaces histone H2A/H2B dimers and generates superhelical torsion in DNA. Binds preferentially to four-way DNA and promotes resection initiation at a DNA double-strand break. Binds to DNA and nucleosomes without any DNA sequence specificity.

Properties: Molecular weight = 1.14MDa. Assembles around a catalytic subunit that contains a central ATPase domain and flanking sequences that recruit auxiliary subunits. The auxiliary subunits SNF5 and SWI3 ensure nucleosome occupancy at promoters and targeting to histones. RTT102 acts as a stabilizing factor for the Arp7/9 heterodimer, enhancing its interaction with nucleotide.

Gene Ontology: ATPase activity (GO:0016887); SWI/SNF complex (GO:0016514); regulation of transcription from RNA polymerase II promoter (GO:0006357); double-stranded DNA binding (GO:0003690); chromatin remodeling (GO:0006338); chromatin (GO:0000785); ATPase-dependent chromatin remodeler activity (GO:0140658)

Components:
SWI1 (SWI/SNF chromatin-remodeling complex subunit SWI1, UniProt P09547), 1 copy
SNF5 (SWI/SNF chromatin-remodeling complex subunit SNF5, UniProt P18480), 1 copy
SNF6 (Transcription regulatory protein SNF6, UniProt P18888), 2 copies
SNF2 (SWI/SNF chromatin-remodeling complex subunit SNF2, UniProt P22082), 1 copy
SWI3 (SWI/SNF complex subunit SWI3, UniProt P32591), 2 copies
TAF14 (Transcription initiation factor TFIID subunit 14, UniProt P35189), 3 copies
SNF11 (Transcription regulatory protein SNF11, UniProt P38956), 2 copies
SWP82 (SWI/SNF global transcription activator complex subunit SWP82, UniProt P43554), 2 copies
RTT102 (Regulator of Ty1 transposition protein 102, UniProt P53330)
SNF12 (Transcription regulatory protein SNF12, UniProt P53628), 1 copy
ARP9 (Actin-like protein ARP9, UniProt Q05123), 1 copy
ARP7 (Actin-related protein 7, UniProt Q12406), 1 copy

EC: 3.6.4.
PDB structures: 3WEE, 4i6m
EMDB maps: EMD-6834
Evidence: biological system reconstruction evidence based on inference from background scientific knowledge used in manual assertion (ECO:0005547)
References: PMID 28249159, PMID 28637241, PMID 29546678